Possible Homo sapiens genes, matched automatically to the figure's text: TLR2, TLR1, TLR5, TLR4, MYD88, IRAK4, IRAK1, TRAF6, TAB2, TAB3, TLR3, TRAF3, TLR7, TBK1, IRF3, IRF7, TLR8, TLR9, NOD1, NLRP3, GSDMD, NOD2, RIPK2, TAB1, ZBP1, AIM2, NLRP12, PARP9, CGAS, DDX41, MAVS, AKT3, C3, C1R, C1S, C2, IFI16, C4B, CASP1, C5, C6, C7

Caption: Innate Immune Signaling pathway in CVDs. a TLRs-Dependent Innate Immune Signaling pathway; b NLRs-dependent innate immune signaling pathway; c cGAS-STING signaling pathway; d ALRs-dependent innate immune signaling; e RLRs-dependent innate immune signaling; f The complement system-dependent pathways. TLR Toll-like receptor, LPS Lipopolysaccharide, IRAK Interleukin-1 receptor-associated kinase, TRAF6 TNF receptor-associated factor 6, TAB2/3 TGF-beta activated kinase 1/MAP3K7 binding protein 2/3, TAK1 Transforming growth factor beta-activated kinase 1, MAPK Mitogen-activated protein kinase, NF-κB Nuclear factor kappa-light-chain-enhancer of activated B cells, RIP1 Receptor-interacting serine/threonine-protein kinase 1, TRAF3 TNF receptor-associated factor 3, TBK1 TANK-binding kinase 1, IRF3/7 Interferon regulatory factor 3/7, NOD1/2 Nucleotide-binding oligomerization domain-containing protein 1/2, NLRP3 NLR family pyrin domain containing 3, GSDMD Gasdermin D, RIPK2 Receptor-interacting serine/threonine-protein kinase 2, LUBAC Linear ubiquitin chain assembly complex, ATP Adenosine triphosphate, ZBP1 Z-DNA binding protein 1, AIM2 Absent in melanoma 2, NLRP12 NLR family pyrin domain containing 12, IFN Interferon, cGAS Cyclic GMP-AMP synthase, STING Stimulator of interferon genes, GTP Guanosine triphosphate, 2'3’-cGAMP 2'3’-cyclic GMP-AMP, DDX41 DEAD-box helicase 41, HIN200 hematopoietic interferon-inducible nuclear proteins with a 200-amino-acid repeat, ASC Apoptosis-associated speck-like protein containing a CARD, CASP-1 Caspase-1, IFI16 Interferon-gamma inducible protein 16, MAVS Mitochondrial Antiviral Signaling Protein, pARP9 Poly(ADP-Ribose) Polymerase 9, AKT3 AKTserine/threonine kinase 3, IL Interleukin, TNF-α Tumor necrosis factor-α, RIG Retinoic acid-inducible gene, MASP Mannose-binding lectin-associated serine protease (Created with BioRender.com, https://BioRender.com/e69d507)
Paper: The immune system in cardiovascular diseases: from basic mechanisms to therapeutic implications. Xiaoyan Wang, et al. Signal Transduct Target Ther. 2025;10(NA). PMC12098830, F4
Pathway figure: Innate Immune Signaling pathway in CVDs
